Type: complex
Organism: Homo sapiens

Curated causal relations that act on it:
1. LAMTOR (complex: LAMTOR5, LAMTOR4, LAMTOR1, LAMTOR3, LAMTOR2) up-regulates the activity of [this complex] by relocalization; target in mTORC1.
  Evidence (PMID 20381137; Homo sapiens, HEK-293 cell): We identify the trimeric Ragulator protein complex as a new component of the mTORC1 pathway that interacts with the Rag GTPases, is essential for localizing them and mTORC1 to the lysosomal surface, and is necessary for the activation of the mTORC1 pathway by amino acids.
2. RRAGA (Ras-related GTP-binding protein A) is a component of [this complex].
  Evidence (PMID 20381137; Homo sapiens): Mammals express four Rag proteins—RagA, RagB, RagC, and RagD—that form heterodimers consisting of RagA or RagB with RagC or RagD. RagA and RagB, like RagC and RagD, are highly similar to each other and are functionally redundant
3. RRAGC (Ras-related GTP-binding protein C) is a component of [this complex].
  Evidence (PMID 20381137; Homo sapiens): Mammals express four Rag proteins—RagA, RagB, RagC, and RagD—that form heterodimers consisting of RagA or RagB with RagC or RagD. RagA and RagB, like RagC and RagD, are highly similar to each other and are functionally redundant

Regulated entity: RAGAC
Identifier: SIGNOR-C113
Members: RRAGA, RRAGC